MNXR204536: reaction in the MetaNetX namespace

Reaction: Dolichol phosphate, human uterine homolog (MNXM1107956) + 10 D-mannose (MNXM1364107) = Dolichyl phosphate D-mannose (MNXM2667) + 10 H2O (WATER)
Not balanced or not checked.
Compounds:
- Dolichol phosphate, human uterine homolog (MNXM1107956; biggM:dolp_U), C25H43O4P, charge -2, SMILES CC(C)=CCC/C(C)=C/CC/C(C)=C/CC/C(C)=C\CCC(C)CCOP(=O)([O-])[O-]
- D-mannose (MNXM1364107; chebi:4208), C6H12O6, charge 0, SMILES OC[C@H]1OC(O)[C@@H](O)[C@@H](O)[C@@H]1O
- Dolichyl phosphate D-mannose (MNXM2667; sabiorkM:6903), C31H55O9P, charge 0, SMILES CC(C)=CCC/C(C)=C/CC/C(C)=C/CC/C(C)=C\CCC(C)CCOP(=O)(O)O[C@@H]1O[C@H](CO)[C@@H](O)[C@H](O)[C@@H]1O
- H2O (WATER; mnx:WATER), H2O, charge 0, SMILES [H]O[H]

The same reaction in each source database:
- VMH DCLMPDOH: 10 Water + Dolichyl phosphate D-mannose, human liver homolog => 10 h + 10 D-Mannose + dolichyl phosphate(2-)
